iEC1344_C: Inorganic Ion Transport and Metabolism
Organism: Escherichia coli C
112 reactions and 82 genes.
The model file names no subsystems; reactions are grouped by the subsystem or pathway that their identifiers have in BiGG, VMH, KEGG or MetaCyc, so a group may be only a fragment of its pathway.

reaction | equation | compartment | EC | gene rule | PMID
Silver transport out via proton antiport | Silver [cytosol] + H+ [extracellular space] → Silver [extracellular space] + H+ [cytosol] | several | - | CusC and CusF and CusB and CusA | -
Calcium (Ca+2) transport out via proton antiport (periplasm) | Calcium [cytosol] + H+ [periplasm] → Calcium [periplasm] + H+ [cytosol] | several | - | ChaA | -
Calcium / sodium antiporter (1:1) | Calcium [cytosol] + Sodium [periplasm] ⇌ Calcium [periplasm] + Sodium [cytosol] | several | - | YrbG | -
Chloride transport out via proton antiport (2:1) (periplasm) | 2 Chloride [periplasm] + H+ [cytosol] → 2 Chloride [cytosol] + H+ [periplasm] | several | - | ClcA or ClcB | -
Coprogen(Fe(III)) reductase | 2 Coprogen + Flavin adenine dinucleotide reduced → 2 Coprogen unloaded (no Fe(III)) + Flavin adenine dinucleotide oxidized + 2 Fe2+ + 2 H+ | cytosol | - | - | -
Coprogen unloaded secretion | Coprogen unloaded (no Fe(III)) [cytosol] + H+ [periplasm] → Coprogen unloaded (no Fe(III)) [periplasm] + H+ [cytosol] | several | - | - | -
Coprogen unloaded secretion (extracellular) | Coprogen unloaded (no Fe(III)) [periplasm] + H+ [periplasm] → Coprogen unloaded (no Fe(III)) [extracellular space] + H+ [cytosol] | several | - | - | -
Coprogen Fe-loading reaction (spontaneaous) | Coprogen unloaded (no Fe(III)) + Iron (Fe3+) → Coprogen | extracellular space | - | none (spontaneous) | -
Iron (Fe+2) transport out via proton antiport (periplasm) | Fe2+ [cytosol] + H+ [periplasm] → Fe2+ [periplasm] + H+ [cytosol] | several | - | FieF | -
Ferroxidase | 4 Fe2+ + 4 H+ + O2 → 4 Iron (Fe3+) + 2 H2O | periplasm | 1.16.3.1 | CueO | -
Iron (III) transport via ABC system (periplasm to cytoplasm) | ATP [cytosol] + Iron (Fe3+) [periplasm] + H2O [cytosol] → ADP [cytosol] + Iron (Fe3+) [cytosol] + H+ [cytosol] + Phosphate [cytosol] | several | 3.6.3.30 | - | -
Iron (II) transport via ABC system (periplasm) | ATP [cytosol] + Fe2+ [periplasm] + H2O [cytosol] → ADP [cytosol] + Fe2+ [cytosol] + H+ [cytosol] + Phosphate [cytosol] | several | - | FeoB | -
Iron (II) transport in via proton symport (periplasm) | Fe2+ [periplasm] + H+ [periplasm] → Fe2+ [cytosol] + H+ [cytosol] | several | - | MntH | -
Iron (+2) transport in via permease (no H+) | Fe2+ [periplasm] → Fe2+ [cytosol] | several | - | ZupT | -
Coprogen(Fe(III)) reductase | 2 Coprogen + Reduced FMN → 2 Coprogen unloaded (no Fe(III)) + 2 Fe2+ + FMN + 2 H+ | cytosol | - | - | -
Coprogen(Fe(III)) reductase | 2 Coprogen + Reduced riboflavin → 2 Coprogen unloaded (no Fe(III)) + 2 Fe2+ + 2 H+ + Riboflavin | cytosol | - | - | -
Aerobactin reductase | 2 Aerobactin + Flavin adenine dinucleotide reduced → 2 Aerobactin minus Fe3 + Flavin adenine dinucleotide oxidized + 2 Fe2+ + 2 H+ | cytosol | - | - | -
Aerobactin secretion (to periplasm) | Aerobactin minus Fe3 [cytosol] + H+ [periplasm] → Aerobactin minus Fe3 [periplasm] + H+ [cytosol] | several | - | - | -
Aerobactin reductase | 2 Aerobactin + Reduced FMN → 2 Aerobactin minus Fe3 + 2 Fe2+ + FMN + 2 H+ | cytosol | - | - | -
Aerobactin reductase | 2 Aerobactin + Reduced riboflavin → 2 Aerobactin minus Fe3 + 2 Fe2+ + 2 H+ + Riboflavin | cytosol | - | - | -
Copper (Cu +1) ABC transporter (periplasm) | ATP [cytosol] + Cu+ [cytosol] + H2O [cytosol] → ADP [cytosol] + Cu+ [periplasm] + H+ [cytosol] + Phosphate [cytosol] | several | 3.6.3.54 | CopA | -
Cuprous Oxidase (Cu+1) | 4 Cu+ + 4 H+ + O2 → 4 Copper + 2 H2O | periplasm | 1.16.3 | CueO | -
Copper transport in via permease (no H+) | Copper [periplasm] → Copper [cytosol] | several | - | ZupT | -
Copper (Cu+2) ABC transporter (periplasm) | ATP [cytosol] + Copper [cytosol] + H2O [cytosol] → ADP [cytosol] + Copper [periplasm] + H+ [cytosol] + Phosphate [cytosol] | several | 3.6.3.4 | ZntA | -
Aerobactin Fe-loading reaction (spontaneous) | Aerobactin minus Fe3 + Iron (Fe3+) → Aerobactin | extracellular space | - | none (spontaneous) | -
Cyanide sulfurtransferase (periplasmic) | Hydrogen cyanide + Thiosulfate → H+ + Sulfite + Thiocyanate | periplasm | 2.8.1.1 | PspE | -
FMNH2-dependent monooxygenase | Reduced FMN + Isethionic acid + O2 → FMN + Glycolaldehyde + H2O + H+ + Sulfite | cytosol | 1.14.14.5 | SsuD | -
FMNH2-dependent monooxygenase (methanesulfonate) | Reduced FMN + Methanesulfonate + O2 → Formaldehyde + FMN + H2O + H+ + Sulfite | cytosol | 1.14.14.34, 1.14.14.5 | SsuD | -
FMNH2-dependent monooxygenase (ethanesulfonate) | Ethanesulfonate + Reduced FMN + O2 → Acetaldehyde + FMN + H2O + H+ + Sulfite | cytosol | - | SsuD | -
FMNH2-dependent monooxygenase (butanesulfonate) | Butanesulfonate + Reduced FMN + O2 → Butanal + FMN + H2O + H+ + Sulfite | cytosol | 1.14.14.5 | SsuD | -
FMNH2-dependent monooxygenase (sulfoacetate) | Reduced FMN + O2 + Sulfoacetate → FMN + Glyoxylate + H2O + H+ + Sulfite | cytosol | - | SsuD | -
Iron transport from ferric-dicitrate via ABC system (periplasm) | ATP [cytosol] + Fe(III)dicitrate [periplasm] + H2O [cytosol] → ADP [cytosol] + 2 Citrate [cytosol] + Iron (Fe3+) [cytosol] + H+ [cytosol] + Phosphate [cytosol] | several | - | FecB and FecC and FecD and FecE | -
Ferric 2,3-dihydroxybenzoylserine transport via ABC system (periplasm) | ATP [cytosol] + Ferric 2,3-dihydroxybenzoylserine [periplasm] + H2O [cytosol] → ADP [cytosol] + Ferric 2,3-dihydroxybenzoylserine [cytosol] + H+ [cytosol] + Phosphate [cytosol] | several | - | FepB and FepC and FepD and FepG | -
Release of Fe(III) from ferric 2,3-dihydroxybenzoylserine | Ferric 2,3-dihydroxybenzoylserine → 2,3-dihydroxybenzoylserine + Iron (Fe3+) | cytosol | - | - | -
Ferric-dicitrate transport via ABC system (periplasm) | ATP [cytosol] + Fe(III)hydroxamate [periplasm] + H2O [cytosol] → ADP [cytosol] + Fe(III)hydroxamate [cytosol] + H+ [cytosol] + Phosphate [cytosol] | several | - | FhuB and FhuC and FhuD | -
Fe(III)hydroxamate reductase | Flavin adenine dinucleotide reduced + 2 Fe(III)hydroxamate → Flavin adenine dinucleotide oxidized + 2 Fe2+ + 2 Fe(III)hydoxamate, unloaded + 2 H+ | cytosol | - | - | -
Fe(III)hydroxamate unloaded secretion | Fe(III)hydoxamate, unloaded [cytosol] + H+ [periplasm] → Fe(III)hydoxamate, unloaded [periplasm] + H+ [cytosol] | several | - | - | -
Fe(III)hydroxamate unloaded secretion (extracellular) | Fe(III)hydoxamate, unloaded [periplasm] + H+ [periplasm] → Fe(III)hydoxamate, unloaded [extracellular space] + H+ [cytosol] | several | - | - | -
Fe(III) hydroxamate Fe-loading reaction (spontaneaous) | Iron (Fe3+) + Fe(III)hydoxamate, unloaded → Fe(III)hydroxamate | extracellular space | - | none (spontaneous) | -
Fe(III)hydroxamate reductase | 2 Fe(III)hydroxamate + Reduced FMN → 2 Fe2+ + 2 Fe(III)hydoxamate, unloaded + FMN + 2 H+ | cytosol | - | - | -
Fe(III)hydroxamate reductase | 2 Fe(III)hydroxamate + Reduced riboflavin → 2 Fe2+ + 2 Fe(III)hydoxamate, unloaded + 2 H+ + Riboflavin | cytosol | - | - | -
Ferrichrome transport via ABC system (periplasm) | ATP [cytosol] + Ferrichrome [periplasm] + H2O [cytosol] → ADP [cytosol] + Ferrichrome [cytosol] + H+ [cytosol] + Phosphate [cytosol] | several | 3.6.3.34 | FhuB and FhuC and FhuD | -
Ferrichrome reductase | Flavin adenine dinucleotide reduced + 2 Ferrichrome → Flavin adenine dinucleotide oxidized + 2 Fe2+ + 2 Ferrichrome minus Fe(III) + 2 H+ | cytosol | - | - | -
Ferrichrome (minus Fe) secretion (to periplasm) | Ferrichrome minus Fe(III) [cytosol] + H+ [periplasm] → Ferrichrome minus Fe(III) [periplasm] + H+ [cytosol] | several | - | - | -
Ferrichrome (minus Fe) secretion (to extracellular) | Ferrichrome minus Fe(III) [periplasm] + H+ [periplasm] → Ferrichrome minus Fe(III) [extracellular space] + H+ [cytosol] | several | - | - | -
Ferrichrome Fe(III)-loading reaction (spontaneous) | Iron (Fe3+) + Ferrichrome minus Fe(III) → Ferrichrome | extracellular space | - | none (spontaneous) | -
Ferrichrome reductase | 2 Ferrichrome + Reduced FMN → 2 Fe2+ + 2 Ferrichrome minus Fe(III) + FMN + 2 H+ | cytosol | - | - | -
Ferrichrome reductase | 2 Ferrichrome + Reduced riboflavin → 2 Fe2+ + 2 Ferrichrome minus Fe(III) + 2 H+ + Riboflavin | cytosol | - | - | -
Fe-enterobactin transport via ABC system (periplasm) | ATP [cytosol] + Fe-enterobactin [periplasm] + H2O [cytosol] → ADP [cytosol] + Fe-enterobactin [cytosol] + H+ [cytosol] + Phosphate [cytosol] | several | 3.6.3.34 | FepB and FepC and FepD and FepG | -
Enterochelin Esterase (Fe containing) | Fe-enterobactin + 3 H2O → 3 2,3-dihydroxybenzoylserine + Iron (Fe3+) + 3 H+ | cytosol | - | Fes | -
Fe-enterobactin reduction (Fe(III)-unloading) | Flavin adenine dinucleotide reduced + 2 Fe-enterobactin → 2 Enterochelin + Flavin adenine dinucleotide oxidized + 2 Fe2+ + 2 H+ | cytosol | - | - | -
Enterochelin Esterase | Enterochelin + 3 H2O → 3 2,3-dihydroxybenzoylserine + 3 H+ | cytosol | 3.1.1 | Fes | -
Fe-enterobactin reduction (Fe(III)-unloading) | 2 Fe-enterobactin + Reduced FMN → 2 Enterochelin + 2 Fe2+ + FMN + 2 H+ | cytosol | - | - | -
Fe-enterobactin reduction (Fe(III)-unloading) | 2 Fe-enterobactin + Reduced riboflavin → 2 Enterochelin + 2 Fe2+ + 2 H+ + Riboflavin | cytosol | - | - | -
Enterochelin transport (secretion periplasm) | Enterochelin [periplasm] + H+ [periplasm] → Enterochelin [extracellular space] + H+ [cytosol] | several | - | TolC | -
Enterobactin Fe(III) binding (spontaneous) | Enterochelin + Iron (Fe3+) → Fe-enterobactin | extracellular space | - | none (spontaneous) | -
Ferroxamine transport via ABC system (periplasm) | ATP [cytosol] + Generic ferrioxamine-Fe-III [periplasm] + H2O [cytosol] → ADP [cytosol] + Generic ferrioxamine-Fe-III [cytosol] + H+ [cytosol] + Phosphate [cytosol] | several | - | FhuB and FhuC and FhuD | -
Ferroxamine reductase | Flavin adenine dinucleotide reduced + 2 Generic ferrioxamine-Fe-III → Flavin adenine dinucleotide oxidized + 2 Fe2+ + 2 Ferroxamine minus Fe(3) + 2 H+ | cytosol | - | FhuF | -
Ferroxamine (minus Fe3) secretion (to periplasm) | Ferroxamine minus Fe(3) [cytosol] + H+ [periplasm] → Ferroxamine minus Fe(3) [periplasm] + H+ [cytosol] | several | - | - | -
Ferroxamine (minus Fe3) secretion (to extracellular) | Ferroxamine minus Fe(3) [periplasm] + H+ [periplasm] → Ferroxamine minus Fe(3) [extracellular space] + H+ [cytosol] | several | - | - | -
Ferroxamine Fe3-loading reaction (spontaneous) | Iron (Fe3+) + Ferroxamine minus Fe(3) → Generic ferrioxamine-Fe-III | extracellular space | - | none (spontaneous) | -
Ferroxamine reductase | 2 Generic ferrioxamine-Fe-III + Reduced FMN → 2 Fe2+ + 2 Ferroxamine minus Fe(3) + FMN + 2 H+ | cytosol | - | FhuF | -
Ferroxamine reductase | 2 Generic ferrioxamine-Fe-III + Reduced riboflavin → 2 Fe2+ + 2 Ferroxamine minus Fe(3) + 2 H+ + Riboflavin | cytosol | - | FhuF | -
Hydrogen sulfide oxidation | Hydrogen sulfide + 2 O2 → 2 H+ + Sulfate | cytosol | - | - | -
Mercury (Hg+2) ABC transporter (periplasm) | ATP [cytosol] + H2O [cytosol] + Mercury charged 2 [cytosol] → ADP [cytosol] + H+ [cytosol] + Mercury charged 2 [periplasm] + Phosphate [cytosol] | several | - | ZntA | -
Mercury (Hg+2) transport out via proton antiport (periplasm) | H+ [periplasm] + Mercury charged 2 [cytosol] → H+ [cytosol] + Mercury charged 2 [periplasm] | several | - | FieF | -
Magnesium (Mg+2) transport in/out via proton antiport (periplasm) | 2 H+ [cytosol] + Magnesium [periplasm] ⇌ 2 H+ [periplasm] + Magnesium [cytosol] | several | - | - | -
Magnesium (+2) transport in via diffusion | Magnesium [periplasm] → Magnesium [cytosol] | several | - | CorA | -
Magnesium (Mg+2) ABC transporter (ubtake, periplasm) | ATP [cytosol] + H2O [cytosol] + Magnesium [periplasm] → ADP [cytosol] + H+ [cytosol] + Magnesium [cytosol] + Phosphate [cytosol] | several | 3.6.3.2 | MgtA | -
Molybdate transport via ABC system (periplasm) | ATP [cytosol] + H2O [cytosol] + Molybdate [periplasm] → ADP [cytosol] + H+ [cytosol] + Molybdate [cytosol] + Phosphate [cytosol] | several | 3.6.3.29 | (ModA and YbhA and ModC) or (CysA and CysU and CysW and Sbp) or (CysA and CysP and CysU and CysW) | -
Nitrious oxide transport (diffusion) | Nitrous oxide [periplasm] ⇌ Nitrous oxide [cytosol] | several | - | none (spontaneous) | -
Sodium proton antiporter (H:NA is 1.5) (periplasm) | 3 H+ [periplasm] + 2 Sodium [cytosol] → 3 H+ [cytosol] + 2 Sodium [periplasm] | several | - | NhaB | -
Sodium proton antiporter (H:NA is 2) (periplasm) | 2 H+ [periplasm] + Sodium [cytosol] → 2 H+ [cytosol] + Sodium [periplasm] | several | - | NhaA | -
Sodium transport out via proton antiport (cytoplasm to periplasm) | H+ [periplasm] + Sodium [cytosol] → H+ [cytosol] + Sodium [periplasm] | several | - | MdfA or ChaA | -
NO transport (diffusion) | Nitric oxide [periplasm] ⇌ Nitric oxide [cytosol] | several | - | none (spontaneous) | -
Ammonia reversible transport (periplasm) | Ammonium [periplasm] ⇌ Ammonium [cytosol] | several | - | AmtB (can also be spontaneous) | -
O2 transport via diffusion (periplasm) | O2 [periplasm] ⇌ O2 [cytosol] | several | - | none (spontaneous) | -
Phosphate reversible transport via symport (periplasm) | H+ [periplasm] + Phosphate [periplasm] ⇌ H+ [cytosol] + Phosphate [cytosol] | several | - | PitB or PitA | -
Phosphate transport via ABC system (uptake, periplasm) | ATP [cytosol] + H2O [cytosol] + Phosphate [periplasm] → ADP [cytosol] + H+ [cytosol] + 2 Phosphate [cytosol] | several | 3.6.3.27 | PstA and PstB and PstC and PstS | -
Selenate transport via proton symport (periplasm) | 2 H+ [periplasm] + Selenate [periplasm] → 2 H+ [cytosol] + Selenate [cytosol] | several | - | CysA and CysP and CysU and CysW | -
Selenate reductase | Menaquinol 8 + Selenate → H2O + Menaquinone 8 + Selenite | cytosol | - | YnfE and YnfF and YnfG and YnfH | -
Selenate glutathione reductase | 4 Reduced glutathione + 2 H+ + Selenite → Selenodiglutathione + Oxidized glutathione + 3 H2O | cytosol | - | - | -
Selenate glutathione reductase II | Selenodiglutathione + H+ + Nicotinamide adenine dinucleotide phosphate - reduced → Glutathiolselenolate + Reduced glutathione + Nicotinamide adenine dinucleotide phosphate | cytosol | - | - | -
Selenate glutathione reductase III | Glutathiolselenolate + Nicotinamide adenine dinucleotide phosphate - reduced → Reduced glutathione + Nicotinamide adenine dinucleotide phosphate + Selenide | cytosol | - | - | -
Arsenate reductase | Arsenate + 2 Reduced glutathione → Arsenite + Oxidized glutathione + H2O | cytosol | 1.20.4.1 | ArsC and GrxB | -
Sulfate transport via ABC system (periplasm) | ATP [cytosol] + H2O [cytosol] + Sulfate [periplasm] → ADP [cytosol] + H+ [cytosol] + Phosphate [cytosol] + Sulfate [cytosol] | several | 3.6.3.25 | (CysA and CysP and CysU and CysW) or (ModA and YbhA and ModC) or (CysA and CysU and CysW and Sbp) | -
Selenite transport via proton symport (periplasm) | H+ [periplasm] + Selenite [periplasm] → H+ [cytosol] + Selenite [cytosol] | several | - | CysA and CysP and CysU and CysW | -
SO2 transport via diffusion (periplasm) | Sulfur dioxide [periplasm] ⇌ Sulfur dioxide [cytosol] | several | - | none (spontaneous) | -
Sulfate transport in via proton symport (periplasm to cytoplasm) | H+ [periplasm] + Sulfate [periplasm] → H+ [cytosol] + Sulfate [cytosol] | several | - | YchM | -
Thiosulfate transport via ABC system (periplasm) | ATP [cytosol] + H2O [cytosol] + Thiosulfate [periplasm] → ADP [cytosol] + H+ [cytosol] + Phosphate [cytosol] + Thiosulfate [cytosol] | several | 3.6.3.25 | (CysA and CysP and CysU and CysW) or (CysA and CysU and CysW and Sbp) | -
Tungstate transport via ABC system (periplasm) | ATP [cytosol] + H2O [cytosol] + Tungstate [periplasm] → ADP [cytosol] + H+ [cytosol] + Phosphate [cytosol] + Tungstate [cytosol] | several | 3.6.3.55 | ModA and YbhA and ModC | -
Cadmium (Cd+2) ABC transporter (periplasm) | ATP [cytosol] + Cadmium [cytosol] + H2O [cytosol] → ADP [cytosol] + Cadmium [periplasm] + H+ [cytosol] + Phosphate [cytosol] | several | 3.6.3.46, 3.6.3.3 | ZntA | -
Cadmium (+2) transport in via permease (no H+) | Cadmium [periplasm] → Cadmium [cytosol] | several | - | ZupT | -
Cadmium (Cd+2) transport out via proton antiport (periplasm) | Cadmium [cytosol] + H+ [periplasm] → Cadmium [periplasm] + H+ [cytosol] | several | - | FieF or ZitB | -
Cobalt (Co+2) ABC transporter (periplasm) | ATP [cytosol] + Co2+ [cytosol] + H2O [cytosol] → ADP [cytosol] + Co2+ [periplasm] + H+ [cytosol] + Phosphate [cytosol] | several | - | ZntA | -
Cobalt transport in via permease (no H+) | Co2+ [periplasm] → Co2+ [cytosol] | several | - | ZupT or CorA | -
Cobalt (Co+2) transport out via proton antiport (periplasm) | Co2+ [cytosol] + H+ [periplasm] → Co2+ [periplasm] + H+ [cytosol] | several | - | ZitB or FieF | -
Potassium ABC transporter (periplasm) | ATP [cytosol] + H2O [cytosol] + Potassium [periplasm] → ADP [cytosol] + H+ [cytosol] + Potassium [cytosol] + Phosphate [cytosol] | several | 3.6.3.10, 3.6.3.12 | (KdpA and KdpB and KdpC) or (KdpA and KdpB and KdpC and Deleted) | -
Potassium transport out via proton antiport (periplasm) | H+ [periplasm] + Potassium [cytosol] → H+ [cytosol] + Potassium [periplasm] | several | - | ChaA or MdfA or KefB or KefC | -
Potassium transport in via proton symport (periplasm) | H+ [periplasm] + Potassium [periplasm] → H+ [cytosol] + Potassium [cytosol] | several | - | (SapD and TrkA and TrkH) or Kch or (SapD and TrkA and TrkG) or Kup | -
Manganese (Mn+2) transport out via proton antiport (periplasm) | H+ [periplasm] + Manganese [cytosol] → H+ [cytosol] + Manganese [periplasm] | several | - | FieF or ZitB | -
Manganese transport in via permease (no H+) | Manganese [periplasm] → Manganese [cytosol] | several | - | ZupT | -
Nitrate transport in via nitrite antiport (periplasm) | Nitrite [cytosol] + Nitrate [periplasm] → Nitrite [periplasm] + Nitrate [cytosol] | several | - | NarK or NarU | -
Nitrite transport in via proton symport, reversible (periplasm) | H+ [periplasm] + Nitrite [periplasm] ⇌ H+ [cytosol] + Nitrite [cytosol] | several | - | NirC or NarK | -
Nickle (Ni+2) ABC transporter (periplasm) | ATP [cytosol] + H2O [cytosol] + Nickel [cytosol] → ADP [cytosol] + H+ [cytosol] + Nickel [periplasm] + Phosphate [cytosol] | several | 3.6.3.24 | ZntA | -
Nickel (+2) transport in via permease (no H+) | Nickel [periplasm] → Nickel [cytosol] | several | - | CorA | -
Nickle (Ni+2) transport out via proton antiport (periplasm) | H+ [periplasm] + Nickel [cytosol] → H+ [cytosol] + Nickel [periplasm] | several | - | FieF or ZitB | -
Nickel transport via ABC system (uptake, periplasm) | ATP [cytosol] + H2O [cytosol] + Nickel [periplasm] → ADP [cytosol] + H+ [cytosol] + Nickel [cytosol] + Phosphate [cytosol] | several | 3.6.3.24 | (NikA and NikB and NikC and NikD and NikE) or MgtA | -
Zinc (Zn+2) ABC transporter, efflux (periplasm) | ATP [cytosol] + H2O [cytosol] + Zinc [cytosol] → ADP [cytosol] + H+ [cytosol] + Phosphate [cytosol] + Zinc [periplasm] | several | 3.6.3.5 | ZntA | -
Zinc transport in via permease (no H+) | Zinc [periplasm] → Zinc [cytosol] | several | - | ZupT | -
Zinc (Zn+2) transport out via proton antiport (periplasm) | H+ [periplasm] + Zinc [cytosol] → H+ [cytosol] + Zinc [periplasm] | several | - | FieF or ZitB | -
Zinc (Zn+2) transport via ABC system (periplasm) | ATP [cytosol] + H2O [cytosol] + Zinc [periplasm] → ADP [cytosol] + H+ [cytosol] + Phosphate [cytosol] + Zinc [cytosol] | several | 3.6.3.5 | ZnuA and ZnuB and ZnuC | -